alpha-3',4'-anhydrovinblastine (cpd23689) in ModelSEED biochemistry

formula C46H58N4O8, charge 2, mass 792.0; SMILES CCC1=C[C@H]2C[NH+](CCc3c([nH]c4ccccc34)[C@@](C(=O)OC)(c3cc4c(cc3OC)N(C)[C@H]3[C@@](O)(C(=O)OC)[C@H](OC(C)=O)[C@]5(CC)C=CC[NH+]6CC[C@]43[C@@H]65)C2)C1; InChIKey FFRFGVHNKJYNOV-DOVUUNBWSA-P

MetaCyc CPD-13001

Formed in:
- Vinblastine => H2O + alpha-3',4'-anhydrovinblastine (rxn22319)
- H+ + Vindoline + Catharanthine <=> alpha-3',4'-anhydrovinblastine (rxn24682)
- Donor-H2 + alpha-3',4'-anhydrovinblastine radical <=> Acceptor + alpha-3',4'-anhydrovinblastine (rxn59849)